Reaction: alpha-D-Glucose 6-phosphate + ATP <-> ADP + Glycogen (SABIO-RK)
MetaNetX Reaction: MNXR172038

Saccharomyces cerevisiae: enzyme. Source: Can yeast glycolysis be understood in terms of in vitro kinetics of the constituent enzymes? Testing biochemistry (PMID 10951190).
  alpha-D-Glucose 6-phosphate + ATP => ADP + Glycogen
Saccharomyces cerevisiae: enzyme. Source: Schemes of flux control in a model of Saccharomyces cerevisiae glycolysis (PMID 12180966).
  alpha-D-Glucose 6-phosphate + ATP => ADP + Glycogen